Automatic matches of the figure's words to Homo sapiens gene names (unchecked): HLA-DRB1, MTHFR, CBS

Caption: Biochemical pathway of the creation of homocysteine and specific enzymes/vitamins necessary for conversion to methionine vs. cystathionine []
Paper: Metabolic Disorders and Anesthesia. Cindy Yeoh, et al. Curr Anesthesiol Rep. ;9(3):340-359. PMC6690620, Fig. 1
Pathway figure: Biochemical pathway of the creation of homocysteine and specific enzymes/vitamins necessary for conversion to methionine vs
